TMX2 (Homo sapiens): relations recorded in Comparative Toxicogenomics Database

TMX2 is affected by 4,4'-sulfonyldiphenol [PMID 34186270]; FR900359 [PMID 37730182]; benzo[a]pyrene [PMID 27901495]; bisphenol F [PMID 34186270]; caffeine [PMID 35688186]; cannabidiol [PMID 30096889]; doxorubicin [PMID 29803840]; ivermectin [PMID 32959892]; ozone [PMID 35430440]; perfluorooctanoic acid [PMID 26879310]; valproic acid [PMID 17292431, 23179753, 25979313, 29154799].